Caption: Cysteinyl leukotriene synthesis pathway. Leukotriene biosynthesis inhibitors act on either 5-lipoxygenase or its activating protein (FLAP). The class of cysteinyl leukotriene (CysLT) receptor antagonists target the CysLT receptors CYSLTR1 and CYSLTR2. 5-HPETE, 5-hydroxyperoxy-eiocosatetraenoic acid.
Paper: Cysteinyl Leukotrienes Pathway Genes, Atopic Asthma and Drug Response: From Population Isolates to Large Genome-Wide Association Studies. Miles D. Thompson, et al. Front Pharmacol. 2016;7:299. PMC5131607, F1
Pathway figure: Cysteinyl leukotriene synthesis pathway
